Model for the Role of Cytokinin under Circadian Stress in Preventing Disproportionate Stress Responses and Cell Death.Regular (24 h) light-dark cycles adjust circadian time on a daily basis, leading to optimal synchronization with the environment
Circadian Stress Regimes Affect the Circadian Clock and Cause Jasmonic Acid-Dependent Cell Death in Cytokinin-Deficient Arabidopsis Plants. Silvia Nitschke, et al. Plant Cell. 2016 Jul;28(7):1616-1639. PMC4981127, F13

Model for the Role of Cytokinin under Circadian Stress in Preventing Disproportionate Stress Responses and Cell Death.Regular (24 h) light-dark cycles adjust circadian time on a daily basis, leading to optimal synchronization with the environment. This allows the clock to coordinate diverse physiological and developmental processes, including stress responses, in a time-of-day-specific manner, thereby enhancing plant fitness (left side). In contrast, circadian stress regimes lead to a perturbation of the circadian clock, which consequently generates altered, in part detrimental, clock outputs (right side). While a normal cytokinin status can strongly alleviate this response (A), it is particularly pronounced in plants with a reduced cytokinin status exhibiting insufficient nighttime expression of CCA1/LHY (B) and in plants with reduced CCA1/LHY function (C). In these plants, circadian stress causes disproportionate stress responses, specifically oxidative stress and JA responses, eventually leading to cell death. We showed that the activation of the JA pathway, through JA-Ile, promotes cell death development. We conclude that cytokinin, primarily by supporting nighttime CCA1 and LHY expression, sustains proper clock function under circadian stress. We propose that this function reflects an activity of the hormone in promoting clock function that is also exerted under natural favorable conditions (dashed arrow) and serves as a backup mechanism under unfavorable conditions.

Candidate Homo sapiens genes, from OCR of the figure and alias matching: CLOCK, CCA1, TRNT1, DNAH5, PCBD1, DNAI1, DNAAF3
